anlotinib
Homo sapiens, Comparative Toxicogenomics Database, MeSH C000625192

Effects on cell and tissue processes:
- anlotinib inhibits the reaction [Resveratrol results in increased apoptotic process], in Tongue, Cell Line, Tumor (PMID 32621571)
- anlotinib inhibits the reaction [Resveratrol results in decreased cellular metabolic process], in Tongue, Cell Line, Tumor (PMID 32621571)
- anlotinib results in increased cellular metabolic process, in Tongue, Cell Line, Tumor (PMID 32621571)
